Possible Homo sapiens genes, matched automatically to the figure's text: PIK3CA, RUNX1T1, CDR1, AKR1C4, AKT1, AKT2, AKT3, PIK3CB, ACTA1, ACTA2, ACTB, ACTC1, ACTG1, ACTG2, RAB5A, WASL

Caption: Proposed model of CDR-dependent aberrant AKT pathway in Hep3B cells. Growth factor stimulations abnormally induce CDRs via PI3Kβ in Hep3B. During the process, actin and polymerization proteins such as cortactin and N-WASP are involved. Rab5a is also activated as the downstream signaling molecule of PI3Kβ, although the function is unknown. The abnormal CDRs recruit receptor proteins, which trigger the PI3K pathway. PIP3 is generated at the structures and induces aberrant pAKT formation, leading to tumor development. Meanwhile, PIP3 can be generated outside CDRs mainly by PI3Kα as the normal pathway
Paper: Circular dorsal ruffles disturb the growth factor-induced PI3K-AKT pathway in hepatocellular carcinoma Hep3B cells. Xiaowei Sun, et al. Cell Commun Signal. 2022;20:102. PMC9264614, F8
Pathway figure: Circular dorsal ruffles disturb the growth factor-induced PI3K-AKT pathway in hepatocellular carcinoma Hep3B cells
